GNPAT (glyceronephosphate O-acyltransferase)
Signalling relations curated in SPIKE. Organism: Homo sapiens.

Interacts with: RAB35 (IP) [PMID 16169070]